Organism: Methanospirillum hungatei JF-1 (strain ATCC 27890 / DSM 864 / NBRC 100397 / JF-1)

Member: Probable cobyric acid synthase, gene cobQ (Mhun_2912), UniProt Q2FTC7
  Function: Catalyzes amidations at positions B, D, E, and G on adenosylcobyrinic A,C-diamide. NH(2) groups are provided by glutamine, and one molecule of ATP is hydrogenolyzed for each amidation.
  Evidence for the pathway: by sequence model

Sub-pathway: cob(II)yrinate a,c-diamide from sirohydrochlorin (anaerobic route)
Step 6 of 10: Cobalt-precorrin-5B C(1)-methyltransferase, gene cbiD (Mhun_3215), UniProt Q2FRR2, EC 2.1.1.195
  Co-precorrin-5B + S-adenosyl-L-methionine = Co-precorrin-6A + S-adenosyl-L-homocysteine [RHEA:26285]
  Function: Catalyzes the methylation of C-1 in cobalt-precorrin-5B to form cobalt-precorrin-6A.
  Evidence for the pathway: by sequence model

Pathway: adenosylcobalamin biosynthesis (cofactor biosynthesis) in Methanospirillum hungatei JF-1 (strain ATCC 27890 / DSM 864 / NBRC 100397 / JF-1).
